Smyd2 (MGI:MGI:1915889)
Organism: Mus musculus
Type: Gene Ontology causal activity model

Annotated activities:
- Smyd2 has histone H3K36 methyltransferase activity [direct assay: PMID 22862948]